Olfr371 (MGI:MGI:3030205)
Organism: Mus musculus
Type: Gene Ontology causal activity model

Annotated activities:
- Or7c19 acts causally upstream of or within sensory perception of smell [PMID 14611657]
- Or7c19 acts causally upstream of or within G protein-coupled receptor signaling pathway [PMID 14611657]
- Or7c19 has olfactory receptor activity [PMID 14611657]
Other statements:
- Or7c19 (located in membrane) [PMID 14611657]